Methyl n-Butyl Ketone
Rattus norvegicus, Comparative Toxicogenomics Database, MeSH D008742

Methyl n-Butyl Ketone results in increased activity of protein:
- Cyp2b1, Ephx1 (PMID 1372805)
